MNXR197731: reaction in the MetaNetX namespace

Reaction: 2-oxepin-2(3H)-ylideneacetyl-CoA + NADP(+) + 2 H2O = 2 H(+) + 3-oxo-5,6-didehydrosuberyl-CoA + NADPH
Mass and charge balanced.
Compounds:
- 2-oxepin-2(3H)-ylideneacetyl-CoA (MNXM1371493; metacycM:CPD0-2363), C29H38N7O18P3S, charge -4, SMILES CC(C)(COP(=O)([O-])OP(=O)([O-])OC[C@H]1O[C@@H](N2C=NC3=C2N=CN=C3N)[C@H](O)[C@@H]1OP(=O)([O-])[O-])[C@@H](O)C(=O)NCCC(=O)NCCSC(=O)/C=C1\CC=CC=CO1
- NADP(+) (MNXM5; chebi:58349), C21H25N7O17P3, charge -3, SMILES NC(=O)C1=CC=C[N+]([C@@H]2O[C@H](COP(=O)([O-])OP(=O)([O-])OC[C@H]3O[C@@H](N4C=NC5=C4N=CN=C5N)[C@H](OP(=O)([O-])[O-])[C@@H]3O)[C@@H](O)[C@H]2O)=C1
- H2O (WATER; mnx:WATER), H2O, charge 0, SMILES [H]O[H]
- H(+) (MNXM1; mnx:PROTON), H, charge 1, SMILES [H+]
- 3-oxo-5,6-didehydrosuberyl-CoA (MNXM735195; chebi:63255), C29H39N7O20P3S, charge -5, SMILES CC(C)(COP(=O)([O-])OP(=O)([O-])OC[C@H]1O[C@@H](N2C=NC3=C2N=CN=C3N)[C@H](O)[C@@H]1OP(=O)([O-])[O-])[C@@H](O)C(=O)NCCC(=O)NCCSC(=O)CC(=O)CC=CCC(=O)[O-]
- NADPH (MNXM738702; chebi:57783), C21H26N7O17P3, charge -4, SMILES NC(=O)C1=CN([C@@H]2O[C@H](COP(=O)([O-])OP(=O)([O-])OC[C@H]3O[C@@H](N4C=NC5=C4N=CN=C5N)[C@H](OP(=O)([O-])[O-])[C@@H]3O)[C@@H](O)[C@H]2O)C=CC1

The same reaction in each source database:
- MetaCyc RXN0-6511: 2-oxepin-2(3H)-ylideneacetyl-CoA + NADP+ + 2 H2O => 3-oxo-5,6-didehydrosuberyl-CoA + NADPH + 2 H+
